Kinetic measurements of one enzymatic reaction
Trypanosoma vivax: purine nucleosidase (EC 3.2.2.1), Q9GPQ4. Source: Pre-steady-state analysis of the nucleoside hydrolase of Trypanosoma vivax. Evidence for half-of-the-sites reactivity and rate-limiting product release (PMID 14596604).
  forward direction; rate law Michaelis-Menten; recombinant; pH 8, 35 °C; concentration(Guanosine) 2e-06 to 6e-05 M, kcat 3.52 ± 0.05 s^-1, concentration(unknown compound) 3.5e-07 M, Km(Guanosine) 5.6e-06 ± 8e-07 M

Reaction: H2O + Guanosine <-> Guanine + D-Ribose (SABIO-RK)